PppA TagG1 (pppA, PA0075); also called tagG1

Organism: Pseudomonas aeruginosa PAO1
Location: Unknown
General function: negative regulation of protein secretion
Specific function: protein serine/threonine phosphatase activity, catalytic activity

Reactions:
a [protein] (L-serine/L-threonine) phosphate + H2O => a [protein]-(L-serine/L-threonine) + phosphate

Gene Ontology:
Function: protein serine/threonine phosphatase activity; catalytic activity
Process: negative regulation of protein secretion